Mechanisms by which agents that generate ROS interact with MDA-7/IL-24 to kill kidney cancer cells
A Serotype 5/3 Adenovirus Expressing MDA-7/IL-24 Infects Renal Carcinoma Cells and Promotes Toxicity of Agents That Increase Ros and Ceramide Levels. Margaret A. Park, et al. Mol Pharmacol. 2011 Mar;79(3):368-380. PMC3061366, F7

Mechanisms by which agents that generate ROS interact with MDA-7/IL-24 to kill kidney cancer cells. As a single agent, MDA-7/IL-24 kills tumor cells by generating ceramide that in turn promotes elevation in cytosolic Ca2+ levels, which in turn promotes increased ROS levels. Increased ceramide (via lipid rafts), Ca2+, and ROS by altering CD95 phosphorylation and through unknown mechanisms all also independently facilitate activation of CD95 (extrinsic pathway). Activation of the extrinsic pathway through caspase 8/BID cleavage causes kidney cancer cell killing by promoting mitochondrial dysfunction. The drugs 17AAG and 4HPR both enhance signaling proximal to MDA-7/IL-24 to “boost” the established MDA-7/IL-24 pro-apoptotic pathway. The drug As2O3 (heavier arrows) acts distally to ceramide resulting in increased ROS levels that increases Ca2+ levels, again with MDA-7/IL-24 –induced ceramide combining with elevated ROS and Ca2+ levels to activate CD95 and cause tumor cell killing.

Text mining of the figure suggests these Homo sapiens genes: IL24, FAS
